# UBE3C (ubiquitin protein ligase E3C)

Organism: Homo sapiens
Source: UbiBrowser, known E3 ligase substrates

E3 family: HECT

Substrates (9):
- UBE3C (ubiquitin protein ligase E3C): PMID 11278995
- ADRM1 (ADRM1 26S proteasome ubiquitin receptor): When proteolysisis even partially inhibited in cells or purified 26S proteasomes withvarious inhibitors, Rpn13 becomes extensively and selectively poly-ubiquitinated by the proteasome-associated ubiquitin ligase,Ube3c/Hul5. Thus, the isolated 26S under these conditions with Ubch5a as the E2 formed long poly‐Ub chains on Rpn13 containing mainly K29 and K48 linkages.; PMID 24811749
- AHNAK (AHNAK nucleoprotein): We further identified AHNAK as a novel UBE3C substrate, finding that UBE3C maintained stemness by ubiquitinating and promoting AHNAK degradation; PMID 30503554
- IRF3 (interferon regulatory factor 3): RAUL limited type I IFN production by directly catalyzing lysine 48-linked polyubiquitination of both interferon regulatory factor 7 (IRF7) and IRF3 followed by proteasome-dependent degradation.; PMID 21167755
- TP53 (tumor protein p53): We further demonstrated that IL-13RA2 acted as a modular link of the E3 ligase UBE3C and the substrate p53 protein, enhancing the interaction of UBE3C and p53, thereby inducing the K48-linked ubiquitination of p53.; PMID 37588218
- IRF7 (interferon regulatory factor 7): RAUL limited type I IFN production by directly catalyzing lysine 48-linked polyubiquitination of both interferon regulatory factor 7 (IRF7) and IRF3 followed by proteasome-dependent degradation.; PMID 21167755
- AXIN1 (axin 1): In contrast, in vitro overexpression of UBE3C promotes GC cell proliferation and inhibits apoptosis through the upregulation of beta-catenin signaling by promoting ubiquitination of AXIN1; PMID 32930707
- CAND2 (cullin associated and neddylation dissociated 2 (putative)): Biochemical and co-transfection studies revealed that TIP120B, but not the closely related protein TIP120A, is a specific substrate of KIAA10 in vitro and within C2C12 myoblasts but not in Cos-1 cells; PMID 12692129
- PIK3C3 (phosphatidylinositol 3-kinase catalytic subunit type 3): Here, we show that ubiquitin ligase UBE3C and deubiquitinating enzyme TRABID reciprocally regulate K29/K48-branched ubiquitination of VPS34; PMID 33637724
